MNXR207054: reaction in the MetaNetX namespace

Reaction: L-leucine + L-arginine + L-tyrosine = Tyrosyl-Leucyl-Arginine + 2 H2O
Mass and charge balanced.

The same reaction in each source database:
- VMH TYRLEUARGr: 2 Water + Tyrosyl-Leucyl-Arginine => L-arginine + L-tyrosine + L-leucine
